Neural Regulation of CNS Angiogenesis During Development
Neural Regulation of CNS Angiogenesis During Development. Shang Ma, et al. Front Biol (Beijing). ;10(1):61-73. PMC4327907, F2

The blue rectangle on the top represents neural cells while the black rectangle on the bottom represents endothelial cells. VEGF and Angiopoietin-2 (Agpt-2) from neural cells control endothelial cell survival either separately or by synergistic actions. SSeCKS in astrocytes stimulates Angiopoietin-1 (Agpt-1) production under hyperoxia, and Agpt-1 enhances interactions between endothelial cells and the extracellular matrix (ECM). Our data suggest that unknown pathways from radial glia stabilize nascent blood vessels by suppressing endothelial Wnt signaling during later embryonic cortical development. In contrast, evidence from the retina suggests that Notch signaling pathway positively regulates Wnt signaling by Nrarp in endothelial cells and that Wnt signaling is essential for vessel stability. Latent TGFβ is widely expressed in the brain, and neural progenitor cells can localize latent TGFβ activation via integrin αvβ8 so that active TGFβ is released locally (within the vicinity of progenitor cells) to regulate blood vessel stabilization.

Possible Homo sapiens genes, matched automatically to the figure's text: AKAP12, LAP, ACP2, TGFB1, PICALM, LAP3, PDON2, ANGPT1, TGFB2, TGFB3, ANGPT2, TEK, WNT1, WNT2, WNT2B, WNT3, WNT3A, WNT4, WNT6, WNT7A, WNT7B, WNT8A, WNT8B, WNT9A, WNT9B, WNT10A, WNT10B, WNT11, WNT16, WNT5A, WNT5B, VEGFA, VEGFB, VEGFC, VEGFD, PGF, NRARP, MMP1, MMP2, MMP3, MMP7, MMP8, MMP9, MMP10, MMP11, MMP12, MMP13, MMP14, MMP15, MMP16, MMP17, MMP19, MMP20, MMP21, MMP23B, MMP24, MMP25, MMP26, MMP27, MMP28, KAT5, METTL8, ITFG1, TIPRL
